Organism: Thermoanaerobacter sp. (strain X514)

Member: 1,2-beta-oligomannan phosphorylase, gene Teth514_1788, UniProt B0K2C2, EC 2.4.1.340
  [(1->2)-beta-D-mannosyl](n) + phosphate => [(1->2)-beta-D-mannosyl](n-1) + alpha-D-mannose 1-phosphate [RHEA:49408] PMID:25500577
  Function: Probably involved in a salvage pathway for GDP-D-mannose biosynthesis (PubMed:25500577). Catalyzes the reversible phosphorolysis of 1,2-beta-oligomannan. In phosphorolytic reactions, prefers 1,2-beta-oligomannan with a degree of polymerization (DP) of 3, 4 and 5. Produces alpha-D-mannose 1-phosphate, which is the precursor of GDP-D-mannose (PubMed:25500577).
Member: Beta-1,2-mannobiose phosphorylase, gene Teth514_1789, UniProt B0K2C3, EC 2.4.1.339
  beta-D-mannopyranosyl-(1->2)-D-mannopyranose + phosphate => alpha-D-mannose 1-phosphate + D-mannose [RHEA:49404] PMID:25500577
  Function: Probably involved in a salvage pathway for GDP-D-mannose biosynthesis (PubMed:25500577). Catalyzes the reversible phosphorolysis of 1,2-beta-oligomannan. In phosphorolytic reactions, prefers beta-1,2-mannobiose (beta-1,2-Man2) as substrate. Produces alpha-D-mannose 1-phosphate, which is the precursor of GDP-D-mannose (PubMed:25500577).

Pathway: GDP-alpha-D-mannose biosynthesis (nucleotide-sugar biosynthesis) in Thermoanaerobacter sp. (strain X514).
